Regulator: Wnt
Type: protein family
Organism: Homo sapiens
Identifier: SIGNOR-PF40
Members: WNT10B, WNT7A, WNT9A, WNT9B, WNT11, WNT1, WNT2, WNT5A, WNT3, WNT3A, WNT4, WNT7B, WNT2B, WNT8B, WNT10A, WNT8A, WNT5B, WNT16, WNT6

Targets:
- Wnt (protein family) stabilizes CTNNB1 (indirect). PMID 17081971
- Wnt (protein family) up-regulates FZD3 by binding. PMID 15578921
- Wnt (protein family) up-regulates the activity of FZD7 by binding. PMID 18313787
- Wnt (protein family) up-regulates the activity of Frizzled (protein family) by binding. PMID 23290138
- Wnt (protein family) up-regulates the activity of LPR5/6 (complex) by binding. PMID 23209147
- Wnt (protein family) up-regulates LRP5 by binding. PMID 15578921
- Wnt (protein family) up-regulates the activity of LRP6 by binding. PMID 15578921